# HOXA5 (homeobox A5)

Organism: Homo sapiens
Source: CollecTRI2
Regulator class: DNA-binding transcription factor
Content: signed links from curated resources and from text mining of abstracts (ExTRI2); counts in brackets are statements of an increase or a decrease

Activated targets (40):
- CD274 (CD274 molecule): ExTRI2 (5 up, 0 down); PMID 29174371
- FABP4 (fatty acid binding protein 4): ExTRI2; PMID 29439250
- OCLN (occludin): ExTRI2; PMID 29070584
- PGR (progesterone receptor): ExTRI2, TRRUST, TFactS, GOA, NTNU Curated, DoRothEA_A (8 up, 0 down); PMID 10875927, 20100814, 17167183
- SPRY2 (sprouty RTK signaling antagonist 2): ExTRI2; PMID 37845209
- NFKBIA (NFKB inhibitor alpha): ExTRI2; PMID 36166646
- BTC (betacellulin): ExTRI2; PMID 22315454
- MED1 (mediator complex subunit 1): ExTRI2 (3 up, 0 down); PMID 34117711
- TNFRSF12A (TNF receptor superfamily member 12A): ExTRI2; PMID 34646379
- SLC10A2 (solute carrier family 10 member 2): ExTRI2; PMID 33732701
- PPARG (peroxisome proliferator activated receptor gamma): ExTRI2; PMID 34126188
- APEX1 (apurinic/apyrimidinic endodeoxyribonuclease 1): ExTRI2; PMID 28404743
- PRDM16 (PR/SET domain 16): ExTRI2; PMID 33369800
- CIDEA (cell death inducing DFFA like effector a): ExTRI2; PMID 33369800
- NLRP3 (NLR family pyrin domain containing 3): ExTRI2 (2 up, 0 down); PMID 37096782
- CDKN1A (cyclin dependent kinase inhibitor 1A): ExTRI2 (4 up, 0 down); PMID 32499530, 25549794, 33414417, 30015922
- SOX17 (SRY-box transcription factor 17): ExTRI2; PMID 37066790
- MDM2 (MDM2 proto-oncogene): ExTRI2; PMID 33414417
- CTNNB1 (catenin beta 1): ExTRI2; PMID 27960137
- MXD1 (MAX dimerization protein 1): ExTRI2 (2 up, 0 down); PMID 36167790
- SCGB1A1 (secretoglobin family 1A member 1): ExTRI2; PMID 23213461
- MLH1 (mutL homolog 1): ExTRI2, HTRI, TFactS; PMID 16756717, 20100814
- FAM3A (FAM3 metabolism regulating signaling molecule A): ExTRI2 (2 up, 0 down); PMID 37056143
- SOX2 (SRY-box transcription factor 2): ExTRI2; PMID 27418136
- EGFR (epidermal growth factor receptor): ExTRI2 (2 up, 0 down); PMID 31159758, 22315454
- CD24 (CD24 molecule): ExTRI2 (2 up, 0 down); PMID 27157614
- THBS2 (thrombospondin 2): ExTRI2, GEREDB (3 up, 0 down); PMID 16379594, 19458547, 21200152
- TP53 (tumor protein p53): ExTRI2, GOA (15 up, 0 down); PMID 10875927, 36167790, 17167183, 10879542, 16756717, 16861263, 33414417, 16139370 and 8 more
- CDH1 (cadherin 1): ExTRI2 (2 up, 0 down); PMID 27157614
- TNC (tenascin C): NTNU Curated; PMID 1372434
- ARHGEF1 (Rho guanine nucleotide exchange factor 1): TRRUST; PMID 17379095
- AKT1 (AKT serine/threonine kinase 1): ExTRI2 (2 up, 0 down); PMID 30483748, 19262140
- CCND1 (cyclin D1): ExTRI2; PMID 27960137, 35623098
- AKR1B10 (aldo-keto reductase family 1 member B10): ExTRI2 (3 up, 0 down); PMID 34027794
- BAX (BCL2 associated X, apoptosis regulator): ExTRI2; PMID 29221131
- AREG (amphiregulin): ExTRI2; PMID 22315454
- PTN (pleiotrophin): ExTRI2, HTRI, TRRUST, TFactS, DoRothEA_A (3 up, 0 down); PMID 15757903, 20100814
- ZEB1 (zinc finger E-box binding homeobox 1): ExTRI2, NTNU Curated; PMID 23943797
- BIRC7 (baculoviral IAP repeat containing 7): ExTRI2; PMID 27460741
- PAX1 (paired box 1): ExTRI2, GEREDB; PMID 11900462

Repressed targets (30):
- ACTA2 (actin alpha 2, smooth muscle): ExTRI2; PMID 34126188
- CASP3 (caspase 3): ExTRI2; PMID 26397212, 30483748
- CCNA2 (cyclin A2): ExTRI2 (1 up, 1 down); PMID 36660797, 28833816
- CCNE1 (cyclin E1): ExTRI2; PMID 35623098
- CDKN2A (cyclin dependent kinase inhibitor 2A): ExTRI2; PMID 28833816
- CDKN2C (cyclin dependent kinase inhibitor 2C): ExTRI2; PMID 28833816
- DIABLO (diablo IAP-binding mitochondrial protein): ExTRI2; PMID 27460741
- EFNA1 (ephrin A1): ExTRI2; PMID 16379594
- FLG (filaggrin): ExTRI2; PMID 22464764
- GLI3 (GLI family zinc finger 3): ExTRI2; PMID 31896583
- HIF1A (hypoxia inducible factor 1 subunit alpha): ExTRI2 (0 up, 2 down); PMID 16379594, 19458547
- HOXA11 (homeobox A11): ExTRI2; PMID 33297480
- HOXA4 (homeobox A4): ExTRI2, GEREDB (1 up, 2 down); PMID 7622051, 24705708, 12487022
- IGFBP1 (insulin like growth factor binding protein 1): ExTRI2, NTNU Curated (1 up, 2 down); PMID 12163409
- IL6 (interleukin 6): ExTRI2; PMID 36166646
- IVL (involucrin): ExTRI2; PMID 22464764
- KDR (kinase insert domain receptor): ExTRI2, NTNU Curated (0 up, 2 down); PMID 16379594
- KRT10 (keratin 10): ExTRI2; PMID 22464764
- LHX2 (LIM homeobox 2): ExTRI2; PMID 23864708
- MMP2 (matrix metallopeptidase 2): ExTRI2; PMID 28529621
- MYC (MYC proto-oncogene, bHLH transcription factor): ExTRI2; PMID 30015922
- PCNA (proliferating cell nuclear antigen): ExTRI2; PMID 34126188
- PTGS2 (prostaglandin-endoperoxide synthase 2): ExTRI2; PMID 16379594
- SHH (sonic hedgehog signaling molecule): ExTRI2; PMID 24218595, 12163410
- SLC6A2 (solute carrier family 6 member 2): ExTRI2, TFactS; PMID 11923423
- SNAI2 (snail family transcriptional repressor 2): ExTRI2 (0 up, 5 down); PMID 36536414, 36670419
- TAGLN (transgelin): ExTRI2; PMID 34126188
- TWIST1 (twist family bHLH transcription factor 1): ExTRI2; PMID 17167183, 15545268
- VEGFA (vascular endothelial growth factor A): ExTRI2; PMID 25821967
- VIM (vimentin): ExTRI2, TFactS; PMID 34126188

Targets with no sign in the literature, given a positive sign by the database's default rules (23):
- DBX2 (developing brain homeobox 2): ExTRI2; PMID 33497014
- DCTN6 (dynactin subunit 6): ExTRI2; PMID 30483748
- DST (dystonin): GEREDB; PMID 10504454
- EGF (epidermal growth factor): ExTRI2; PMID 31159758
- FGF10 (fibroblast growth factor 10): ExTRI2; PMID 12163410
- FOXA2 (forkhead box A2): ExTRI2; PMID 9441679
- GH1 (growth hormone 1): ExTRI2; PMID 2908448
- HOXA5 (homeobox A5): TFactS; PMID 20100814
- IHH (Indian hedgehog signaling molecule): ExTRI2; PMID 12163410
- ITGB3 (integrin subunit beta 3): ExTRI2; PMID 21200152
- MAP2K7 (mitogen-activated protein kinase kinase 7): ExTRI2; PMID 37845209
- MIR196A1 (microRNA 196a-1): ExTRI2; PMID 30267809
- MYCN (MYCN proto-oncogene, bHLH transcription factor): ExTRI2; PMID 9441679
- NCAM1 (neural cell adhesion molecule 1): TFactS
- NFATC1 (nuclear factor of activated T cells 1): ExTRI2; PMID 35203377
- NKX2-1 (NK2 homeobox 1): ExTRI2; PMID 12815622
- PCDH10 (protocadherin 10): ExTRI2; PMID 24496616
- PTK2B (protein tyrosine kinase 2 beta): ExTRI2; PMID 30483748
- PTX3 (pentraxin 3): ExTRI2; PMID 7592730
- SPARC (secreted protein acidic and cysteine rich): ExTRI2; PMID 32614525
- TH (tyrosine hydroxylase): ExTRI2, TRRUST, TFactS, DoRothEA_A; PMID 12670698
- TTF1 (transcription termination factor 1): ExTRI2; PMID 9441679
- WNT2B (Wnt family member 2B): ExTRI2; PMID 35203377
